C1c-C5a:N1a+*-*+O5a:C6a+C8y-C6a+C8y
KEGG reaction class RC01104 (atom-type changes at the reaction centre, the different atoms and the matched atoms)

## Substrate-product pairs
D-4-Hydroxyphenylglycine / 4-Hydroxyphenylglyoxylate
4-Hydroxyphenylglyoxylate / L-4-Hydroxyphenylglycine
3,5-Dihydroxy-phenylglycine / 3,5-Dihydroxyphenylglyoxylate

## Reactions
D-4-Hydroxyphenylglycine + 2-Oxoglutarate <=> 4-Hydroxyphenylglyoxylate + L-Glutamate (R04234)
4-Hydroxyphenylglyoxylate + L-Tyrosine <=> L-4-Hydroxyphenylglycine + 3-(4-Hydroxyphenyl)pyruvate (R06626)
3,5-Dihydroxy-phenylglycine + 2-Oxoglutarate <=> 3,5-Dihydroxyphenylglyoxylate + L-Glutamate (R06634)

## Pathways
Monobactam biosynthesis (rn00261)
Biosynthesis of vancomycin group antibiotics (rn01055)
Metabolic pathways (rn01100)
Biosynthesis of secondary metabolites (rn01110)

## Orthologs
(S)-3,5-dihydroxyphenylglycine transaminase [EC:2.6.1.103] (K16423)
